Organism: Homo sapiens

Ligands in cell-cell communication lists:
- TNFSF10 (Tumor necrosis factor ligand superfamily member 10): listed by CellPhoneDB (via LIANA), CellPhoneDB v5, CellTalkDB, Cellinker (via LIANA), ConnectomeDB2025, HPMR (via LIANA), ICELLNET (via LIANA), ICELLNET v2, LIANA consensus, LRdb, NicheNet v1, NicheNet v2, OmniPath ligrecextra, Pavlicev 2017, Qiao 2014, Ramilowski 2015, connectomeDB2020, iTALK; Signaling by Tumor necrosis factor; ligand-receptor; Cytokine: TNF; plasma membrane; secreted ligand; literature supported; stimulation; PMID 11239407, 9314565, 9325248, 9613612, 20103630, 9082980
- LRSAM1 (E3 ubiquitin-protein ligase LRSAM1): listed by Qiao 2014

Receptor: TNFRSF10C
Protein name: Tumor necrosis factor receptor superfamily member 10C